INHBC: pathway-derived functional interactions
Reactome functional interaction network. Organism: Homo sapiens.

- INHBC acts on [activation, same complex] INHA.
- INHBC is functionally linked, without direction, to [activation, inhibition] CGA, FSHB.
- INHBC is functionally linked, without direction, to [same reaction] INHBA, INHBB, INHBE.